A biochemical reaction

Equation
3'-N-Debenzoyl-2'-deoxytaxol + [Reduced NADPH---hemoprotein reductase] + Oxygen <=> 3'-N-Debenzoyltaxol + [Oxidized NADPH---hemoprotein reductase] + H2O

Compounds
  H2O (C00001, H2O)
  Oxygen (C00007, O2)
  [Reduced NADPH---hemoprotein reductase] (C03024)
  [Oxidized NADPH---hemoprotein reductase] (C03161)
  3'-N-Debenzoyl-2'-deoxytaxol (C16523, C40H47NO12)
  3'-N-Debenzoyltaxol (C16524, C40H47NO13)

Substrate-product pairs
  3'-N-Debenzoyl-2'-deoxytaxol / 3'-N-Debenzoyltaxol (RC02296)

Pathways
  Diterpenoid biosynthesis (map00904)
  Metabolic pathways (map01100)
  Biosynthesis of secondary metabolites (map01110)

This reaction is 3'-N-debenzoyl-2'-deoxytaxol,[reduced NADPH-hemoprotein reductase]:oxygen oxidoreductase (2'-hydroxylating).
KEGG reaction R08173

Enzymes
  taxol side chain-2'-hydroxylase (EC 1.14.14.193)
  (EC 1.14.-.-)

Orthologs
  taxol side chain-2'-hydroxylase (TB506, K28368)

Comment
  side chain-2'-hydroxylase

Cross-references
  RHEA: 42495
